D-ribose degradation in Lactobacillus gasseri (strain ATCC 33323 / DSM 20243 / BCRC 14619 / CIP 102991 / JCM 1131 / KCTC 3163 / NCIMB 11718 / NCTC 13722 / AM63)

Class: Carbohydrate metabolism

Sub-pathway: D-ribose 5-phosphate from beta-D-ribopyranose
Step 1 of 2: D-ribose pyranase, gene rbsD (LGAS_1041), UniProt Q043F6, EC 5.4.99.62
  beta-D-ribopyranose = beta-D-ribofuranose [RHEA:25432]
  Location: Cytoplasm
  Evidence for the pathway: by sequence model
